Reciprocal Regulation of Hippo and WBP2 Signalling—Implications in Cancer Therapy
Reciprocal Regulation of Hippo and WBP2 Signalling—Implications in Cancer Therapy. Yvonne Xinyi Lim, et al. Cells. 2021 Nov;10(11):3130. PMC8625973, F8

Summary of WBP2 translational implications in Hippo-dysregulated cancers. (A) Targeting WBP2 expression could be carried out at the transcriptional, post-transcriptional and post-translation levels. (B) Targeting WBP2 interacting partners could be facilitated by the design of small molecules that target the PPxY motifs in the C terminus of WBP2. This is expected to block the interaction of WBP2 with its interacting partners in the Hippo pathway to subvert WBP2-driven cancer progression. (C) Combinatorial therapy involving potential WBP2 inhibitors and other therapeutics to improve treatment efficacy and reduce possible side effects. Created with BioRender.com.

Possible Homo sapiens genes, matched automatically to the figure's text: WBP2, USF1, LATS2, WWC3
Possible Mus musculus genes, matched automatically to the figure's text: Wbp2, Usf1, Lats2
